Organism: Pseudomonas aeruginosa PAO1
Location: Cytoplasmic
General function: cofactor biosynthetic process, cobalamin biosynthetic process, biosynthetic process
Specific function: cobaltochelatase activity

Protein: cobalamin biosynthetic protein CobN (cobN, PA2944)